connector enhancer of kinase suppressor of Ras 1
KEGG ortholog K23783
Symbol: CNKSR1, CNK1

## Functional classification
KEGG Orthology (KO) > Brite Hierarchies > Protein families: signaling and cellular processes > Domain-containing proteins not elsewhere classified
Domain-containing proteins not elsewhere classified > PDZ domain-containing proteins > Other PDZ domain-containing proteins

## Genes in model organisms
Homo sapiens (human): CNKSR1
Mus musculus (house mouse): Cnksr1
Rattus norvegicus (rat): Cnksr1
Danio rerio (zebrafish): cnksr1

## References
Therrien M et al. CNK, a RAF-binding multidomain protein required for RAS signaling. Cell 95:343-53 (1998) PMID:9814705
